Organism: Shewanella pealeana ATCC 700345
Source: RegPrecise 3
Regulator type: Transcription factor
Regulation mode: activator
Size: 2 genes in 1 operons
Method: comparative genomics reconstruction; positions are relative to the first gene's start codon

Regulated operons:
- deoD-deoT. Site: TGCGGACTTATGTCCTCT at -72 (score 5.5). Genes: deoD (Spea_3784): Purine nucleoside phosphorylase (EC 2.4.2.1); deoT (Spea_3785): Predicted purine nucleoside transporter, MFS superfamily.

Regulon: DeoR regulon
Biological process: Nucleoside utilization
Regulator family: CRP
Regulator locus tag: Spea_3786
Regulog: DeoR - Shewanellaceae
